Cr1l (MGI:MGI:88513)
Organism: Mus musculus
Type: Gene Ontology causal activity model

Annotated activities:
- Cr1l acts causally upstream of or within in utero embryonic development [genetic interaction: PMID 18947875]
- Cr1l acts causally upstream of or within regulation of complement-dependent cytotoxicity [sequence orthology: PMID 25284781]
- Cr1l acts causally upstream of or within regulation of complement activation [mutant phenotype: PMID 18947875]
- Cr1l acts causally upstream of or within negative regulation of complement activation [mutant phenotype: PMID 10642554]
Other statements:
- Cr1l (located in external side of plasma membrane (part of erythrocyte)) [direct assay: PMID 18947875]
- Cr1l (part of signaling receptor complex) [sequence orthology: PMID 23382219]